Causal activity model. Organism: Mus musculus.

1. L-ornithine transaminase activity, enabled by Oat [PMID 3170611]
   2-oxoglutarate(2-) + L-ornithinium(1+) => L-glutamate(1-) + L-glutamic 5-semialdehyde zwitterion
   occurs in: mitochondrion [PMID 3170611]
   part of: L-proline biosynthetic process [PMID 23024808]
   is constitutively upstream of step 2 (Pycr3 pyrroline-5-carboxylate reductase activity)

2. pyrroline-5-carboxylate reductase activity, enabled by Pycr3 [PMID 2722838]
   hydron + (S)-1-pyrroline-5-carboxylate + NADPH(4-) => NADP(3-) + L-proline zwitterion
   occurs in: cytosol [PMID 23024808]
   part of: L-proline biosynthetic process [PMID 2722838]

Gene products: Oat, Pycr3

Model: Proline biosynthetic process 2 (Mouse)